Pathway figure: Chromatin modification upon growth factor stimulation and the effect of small molecule inhibitors
Paper: Small molecule regulators of Rb-E2F pathway as modulators of transcription. Sandeep Singh, et al. Biochim Biophys Acta. ;1799(10-12):788-794. PMC2997897, Figure 1

Caption: Chromatin modification upon growth factor stimulation and the effect of small molecule inhibitors. (A) Quiescent cells have a variety of co-repressors and chromatin remodeling complexes associated with specific cellular promoters through the association with the E2F-DP complexes. Growth factor signaling leads to the eventual dissociation of these complexes, facilitating transcription and cell cycle progression. (B) Inhibitors of Rb-Raf-1 interaction, MAP/ERK kinase pathway, cyclin-cdks and E2F can prevent the dissociation, resulting in transcriptional repression of proliferative promoters and growth arrest.
